Rps6kb1: innate immunity interactions
Curated in InnateDB. Organism: Mus musculus.

Phosphorylation of Rps6kb1 by MAPK1 (phosphorylation reaction; MAPK1 as enzyme, Rps6kb1 as enzyme target). protein kinase assay, epidermal cell, PMID 11279232
Phosphorylation of Rps6kb1 by MAPK3 (phosphorylation reaction; MAPK3 as enzyme, Rps6kb1 as enzyme target). protein kinase assay, epidermal cell, PMID 11279232
Phosphorylation of Rps6kb1 by MAPK9 (phosphorylation reaction; MAPK9 as enzyme, Rps6kb1 as enzyme target). protein kinase assay, epidermal cell, PMID 11279232
Phosphorylation of Rps6kb1 by MAPK8 (phosphorylation reaction; MAPK8 as enzyme, Rps6kb1 as enzyme target). protein kinase assay, epidermal cell, PMID 11279232